EC 5.3.1.16: 1-(5-phosphoribosyl)-5-[(5-phosphoribosylamino)methylideneamino]imidazole-4-carboxamide isomerase (part 1 of 2)

Other names: N-(5'-phospho-D-ribosylformimino)-5-amino-1-(5''-phosphoribosyl)-4-imidazolecarboxamide isomerase; phosphoribosylformimino-5-aminoimidazole carboxamide ribotide isomerase
Class: Isomerases (EC 5.-.-.-) > Intramolecular oxidoreductases (EC 5.3.-.-) > Interconverting aldoses and ketoses (EC 5.3.1.-)
Reaction catalysed:
- 1-(5-phospho-beta-D-ribosyl)-5-[(5-phospho-beta-D-ribosylamino)methylideneamino]imidazole-4-carboxamide = 5-[(5-phospho-1-deoxy-D-ribulos-1-ylimino)methylamino]-1-(5-phospho-beta-D-ribosyl)imidazole-4-carboxamide
Rhea reactions: 1-(5-phospho-beta-D-ribosyl)-5-[(5-phospho-beta-D-ribosylamino)methylideneamino]imidazole-4-carboxamide = 5-[(5-phospho-1-deoxy-D-ribulos-1-ylimino)methylamino]-1-(5-phospho-beta-D-ribosyl)imidazole-4-carboxamide (RHEA:15469)
Comments:
- Involved in histidine biosynthesis.
Cofactors recorded on its proteins: Na(+) (2)
Pathways recorded on its proteins:
- Amino-acid biosynthesis; L-histidine biosynthesis; L-histidine from 5-phospho-alpha-D-ribose 1-diphosphate (639)
- Amino-acid biosynthesis; L-tryptophan biosynthesis; L-tryptophan from chorismate (18)

Swiss-Prot proteins (639 in 636 organisms):
- Acaryochloris marina (strain MBIC 11017): hisA (B0C904)
- Acetivibrio thermocellus (strain ATCC 27405 / DSM 1237 / JCM 9322 / NBRC 103400 / NCIMB 10682 / NRRL B-4536 / VPI 7372) (Clostridium thermocellum): hisA (A3DJF6)
- Acidiphilium cryptum (strain JF-5): hisA (A5FYE4)
- Acidithiobacillus ferrooxidans (strain ATCC 23270 / DSM 14882 / CIP 104768 / NCIMB 8455) (Ferrobacillus ferrooxidans (strain ATCC 23270)): hisA (B7JA18)
- Acidithiobacillus ferrooxidans (strain ATCC 53993 / BNL-5-31) (Leptospirillum ferrooxidans (ATCC 53993)): hisA (B5EQF1)
- Acidothermus cellulolyticus (strain ATCC 43068 / DSM 8971 / 11B): hisA (A0LTS5)
- Acidovorax ebreus (strain TPSY) (Diaphorobacter sp. (strain TPSY)): hisA (B9MDV7)
- Acidovorax sp. (strain JS42): hisA (A1W434)
- Acinetobacter baumannii (strain AB0057): hisA (B7IBD1)
- Acinetobacter baumannii (strain AB307-0294): hisA (B7GVK1)
- Acinetobacter baumannii (strain ACICU): hisA (B2I0N7)
- Acinetobacter baumannii (strain ATCC 17978 / DSM 105126 / CIP 53.77 / LMG 1025 / NCDC KC755 / 5377): hisA (A3M9N4)
- Acinetobacter baumannii (strain AYE): hisA (B0V8R7)
- Acinetobacter baumannii (strain SDF): hisA (B0VPB7)
- Acinetobacter baylyi (strain ATCC 33305 / BD413 / ADP1): hisA (Q6F7A5)
- Actinobacillus pleuropneumoniae serotype 3 (strain JL03): hisA (B0BU54)
- Actinobacillus pleuropneumoniae serotype 5b (strain L20): hisA (A3N3W4)
- Actinobacillus pleuropneumoniae serotype 7 (strain AP76): hisA (B3GZH2)
- Actinobacillus succinogenes (strain ATCC 55618 / DSM 22257 / CCUG 43843 / 130Z): hisA (A6VQ73)
- Aeromonas hydrophila subsp. hydrophila (strain ATCC 7966 / DSM 30187 / BCRC 13018 / CCUG 14551 / JCM 1027 / KCTC 2358 / NCIMB 9240 / NCTC 8049): hisA (A0KKB4)
- Aeromonas salmonicida (strain A449): hisA (A4SMQ0)
- Afipia carboxidovorans (strain ATCC 49405 / DSM 1227 / KCTC 32145 / OM5) (Oligotropha carboxidovorans): hisA (B6JCG4)
- Agrobacterium fabrum (strain C58 / ATCC 33970) (Agrobacterium tumefaciens (strain C58)): hisA (P58790)
- Albidiferax ferrireducens (strain ATCC BAA-621 / DSM 15236 / T118) (Rhodoferax ferrireducens): hisA (Q21U92)
- Alcanivorax borkumensis (strain ATCC 700651 / DSM 11573 / NCIMB 13689 / SK2): hisA (Q0VM71)
- Aliarcobacter butzleri (strain RM4018) (Arcobacter butzleri): hisA (A8ES24)
- Aliivibrio fischeri (strain ATCC 700601 / ES114) (Vibrio fischeri): hisA (Q5E634)
- Aliivibrio fischeri (strain MJ11) (Vibrio fischeri): hisA (B5FDA3)
- Aliivibrio salmonicida (strain LFI1238) (Vibrio salmonicida (strain LFI1238)): hisA (B6EJ92)
- Alkalilimnicola ehrlichii (strain ATCC BAA-1101 / DSM 17681 / MLHE-1): hisA (Q0A5D2)
- Alkaliphilus metalliredigens (strain QYMF): hisA (A6TKT5)
- Alteromonas mediterranea (strain DSM 17117 / CIP 110805 / LMG 28347 / Deep ecotype): hisA (B4RU63)
- Anaeromyxobacter dehalogenans (strain 2CP-C): hisA (Q2INW2)
- Anaeromyxobacter dehalogenans (strain ATCC BAA-258 / DSM 21875 / 2CP-1): hisA (B8JDL2)
- Anaeromyxobacter sp. (strain Fw109-5): hisA (A7H8C3)
- Anaeromyxobacter sp. (strain K): hisA (B4UDJ9)
- Aquifex aeolicus (strain VF5): hisA (O67328)
- Arabidopsis thaliana (Mouse-ear cress): HISN3 (O82782)
- Archaeoglobus fulgidus (strain ATCC 49558 / DSM 4304 / JCM 9628 / NBRC 100126 / VC-16): hisA (O29276)
- Aromatoleum aromaticum (strain DSM 19018 / LMG 30748 / EbN1) (Azoarcus sp. (strain EbN1)): hisA (Q5P794)
- Arthrobacter sp. (strain FB24): hisA (A0JUZ7)
- Azoarcus olearius: hisA (A1KAV5)
- Azobacteroides pseudotrichonymphae genomovar. CFP2: hisA (B6YQ29)
- Azorhizobium caulinodans (strain ATCC 43989 / DSM 5975 / JCM 20966 / LMG 6465 / NBRC 14845 / NCIMB 13405 / ORS 571): hisA (A8HYT9)
- Azospirillum brasilense: hisA (P26720)
- Azotobacter vinelandii (strain DJ / ATCC BAA-1303): hisA (C1DJD2)
- Bacillus anthracis: hisA (Q81T59)
- Bacillus anthracis (strain A0248): hisA (C3P505)
- Bacillus anthracis (strain CDC 684 / NRRL 3495): hisA (C3L9P8)
- Bacillus cereus (strain 03BB102): hisA (C1EMQ6)
- Bacillus cereus (strain AH187): hisA (B7HKD3)
- Bacillus cereus (strain AH820): hisA (B7JFZ4)
- Bacillus cereus (strain ATCC 10987 / NRS 248): hisA (P62352)
- Bacillus cereus (strain ATCC 14579 / DSM 31 / CCUG 7414 / JCM 2152 / NBRC 15305 / NCIMB 9373 / NCTC 2599 / NRRL B-3711): hisA (Q81G03)
- Bacillus cereus (strain B4264): hisA (B7HHG4)
- Bacillus cereus (strain G9842): hisA (B7INA2)
- Bacillus cereus (strain Q1): hisA (B9IUZ9)
- Bacillus cereus (strain ZK / E33L): hisA (Q63DW9)
- Bacillus cytotoxicus (strain DSM 22905 / CIP 110041 / 391-98 / NVH 391-98): hisA (A7GMU9)
- Bacillus licheniformis (strain ATCC 14580 / DSM 13 / JCM 2505 / CCUG 7422 / NBRC 12200 / NCIMB 9375 / NCTC 10341 / NRRL NRS-1264 / Gibson 46): hisA (Q65EG2)
- Bacillus mycoides (strain KBAB4) (Bacillus weihenstephanensis): hisA (A9VLH6)
- Bacillus pumilus (strain SAFR-032): hisA (A8FHR0)
- Bacillus subtilis (strain 168): hisA (O35006)
- Bacillus thuringiensis (strain Al Hakam): hisA (A0RBM1)
- Bacillus thuringiensis subsp. konkukian (strain 97-27): hisA (Q6HLE4)
- Bacillus velezensis (strain DSM 23117 / BGSC 10A6 / LMG 26770 / FZB42) (Bacillus amyloliquefaciens subsp. plantarum): hisA (A7Z963)
- Bacteroides fragilis (strain ATCC 25285 / DSM 2151 / CCUG 4856 / JCM 11019 / LMG 10263 / NCTC 9343 / Onslow / VPI 2553 / EN-2): hisA (Q5LBD6)
- Bacteroides fragilis (strain YCH46): hisA (Q64RT1)
- Bacteroides thetaiotaomicron (strain ATCC 29148 / DSM 2079 / JCM 5827 / CCUG 10774 / NCTC 10582 / VPI-5482 / E50): hisA (Q8A7Z5)
- Baumannia cicadellinicola subsp. Homalodisca coagulata: hisA (Q1LT71)
- Beijerinckia indica subsp. indica (strain ATCC 9039 / DSM 1715 / NCIMB 8712): hisA (B2ICL3)
- Bifidobacterium adolescentis (strain ATCC 15703 / DSM 20083 / NCTC 11814 / E194a): hisA (A1A2H2)
- Bifidobacterium animalis subsp. lactis (strain AD011): hisA (B8DSW1)
- Bifidobacterium longum (strain DJO10A): hisA (B3DQA4)
- Bifidobacterium longum (strain NCC 2705): hisA (Q8G4S5)
- Bifidobacterium longum subsp. infantis (strain ATCC 15697 / DSM 20088 / JCM 1222 / NCTC 11817 / S12): hisA (B7GQ51)
- Blochmanniella floridana: hisA (Q7VQW6)
- Blochmanniella pennsylvanica (strain BPEN): hisA (Q494D7)
- Bordetella avium (strain 197N): hisA (Q2KTT2)
- Bordetella bronchiseptica (strain ATCC BAA-588 / NCTC 13252 / RB50) (Alcaligenes bronchisepticus): hisA (Q7WDY0)
- Bordetella parapertussis (strain 12822 / ATCC BAA-587 / NCTC 13253): hisA (Q7W2Y0)
- Bordetella pertussis (strain Tohama I / ATCC BAA-589 / NCTC 13251): hisA (Q7VSY7)
- Bordetella petrii (strain ATCC BAA-461 / DSM 12804 / CCUG 43448 / CIP 107267 / Se-1111R): hisA (A9HWC3)
- Brachyspira hyodysenteriae (strain ATCC 49526 / WA1): hisA (C0QWR6)
- Bradyrhizobium diazoefficiens (strain JCM 10833 / BCRC 13528 / IAM 13628 / NBRC 14792 / USDA 110): hisA (Q89WM5)
- Bradyrhizobium sp. (strain BTAi1 / ATCC BAA-1182): hisA (A5E8E8)
- Bradyrhizobium sp. (strain ORS 278): hisA (A4YJV4)
- Brevibacillus brevis (strain 47 / JCM 6285 / NBRC 100599): hisA (C0Z6P5)
- Brucella abortus (strain 2308): hisA (Q2YQY9)
- Brucella abortus (strain S19): hisA (B2S983)
- Brucella abortus biovar 1 (strain 9-941): hisA (Q57AH4)
- Brucella anthropi (strain ATCC 49188 / DSM 6882 / CCUG 24695 / JCM 21032 / LMG 3331 / NBRC 15819 / NCTC 12168 / Alc 37) (Ochrobactrum anthropi): hisA (A6WX53)
- Brucella canis (strain ATCC 23365 / NCTC 10854 / RM-666): hisA (A9M9R8)
- Brucella melitensis biotype 1 (strain ATCC 23456 / CCUG 17765 / NCTC 10094 / 16M): hisA (Q8YE36)
- Brucella melitensis biotype 2 (strain ATCC 23457): hisA (C0RFX2)
- Brucella ovis (strain ATCC 25840 / 63/290 / NCTC 10512): hisA (A5VT42)
- Brucella suis (strain ATCC 23445 / NCTC 10510): hisA (B0CJI5)
- Brucella suis biovar 1 (strain 1330): hisA (Q8FY08)
- Buchnera aphidicola subsp. Acyrthosiphon pisum (strain 5A): hisA (B8D8Q6)
- Buchnera aphidicola subsp. Acyrthosiphon pisum (strain APS) (Acyrthosiphon pisum symbiotic bacterium): hisA (P57205)
- Buchnera aphidicola subsp. Acyrthosiphon pisum (strain Tuc7): hisA (B8D710)
- Buchnera aphidicola subsp. Baizongia pistaciae (strain Bp): hisA (P59520)
- Buchnera aphidicola subsp. Cinara cedri (strain Cc): hisA (Q058A3)
- Buchnera aphidicola subsp. Schizaphis graminum (strain Sg): hisA (Q9ZHE2)
- Burkholderia ambifaria (strain ATCC BAA-244 / DSM 16087 / CCUG 44356 / LMG 19182 / AMMD) (Burkholderia cepacia (strain AMMD)): hisA (Q0BIW5)
- Burkholderia ambifaria (strain MC40-6): hisA (B1YRW0)
- Burkholderia cenocepacia (strain ATCC BAA-245 / DSM 16553 / LMG 16656 / NCTC 13227 / J2315 / CF5610) (Burkholderia cepacia (strain J2315)): hisA (B4E640)
- Burkholderia cenocepacia (strain HI2424): hisA (A0K3V7)
- Burkholderia lata (strain ATCC 17760 / DSM 23089 / LMG 22485 / NCIMB 9086 / R18194 / 383): hisA (Q39K86)
- Burkholderia mallei (strain ATCC 23344): hisA (Q62GE4)
- Burkholderia mallei (strain NCTC 10229): hisA (A2S753)
- Burkholderia mallei (strain NCTC 10247): hisA (A3MPU5)
- Burkholderia mallei (strain SAVP1): hisA (A1V8H4)
- Burkholderia multivorans (strain ATCC 17616 / 249): hisA (Q845U8)
- Burkholderia orbicola (strain AU 1054): hisA (Q1BS30)
- Burkholderia orbicola (strain MC0-3): hisA (B1JUA4)
- Burkholderia pseudomallei (strain 1106a): hisA (A3P028)
- Burkholderia pseudomallei (strain 1710b): hisA (Q3JN01)
- Burkholderia pseudomallei (strain 668): hisA (A3NE94)
- Burkholderia pseudomallei (strain K96243): hisA (Q63Q91)
- Burkholderia thailandensis (strain ATCC 700388 / DSM 13276 / CCUG 48851 / CIP 106301 / E264): hisA (Q2SUA7)
- Burkholderia vietnamiensis (strain G4 / LMG 22486) (Burkholderia cepacia (strain R1808)): hisA (A4JAW8)
- Caldanaerobacter subterraneus subsp. tengcongensis (strain DSM 15242 / JCM 11007 / NBRC 100824 / MB4) (Thermoanaerobacter tengcongensis): hisA (Q8R884)
- Caldicellulosiruptor bescii (strain ATCC BAA-1888 / DSM 6725 / KCTC 15123 / Z-1320) (Anaerocellum thermophilum): hisA (B9MJR4)
- Caldicellulosiruptor saccharolyticus (strain ATCC 43494 / DSM 8903 / Tp8T 6331): hisA (A4XL21)
- Campylobacter concisus (strain 13826): hisA (A7ZES8)
- Campylobacter curvus (strain 525.92): hisA (A7GWX9)
- Campylobacter fetus subsp. fetus (strain 82-40): hisA (A0RQL2)
- Campylobacter hominis (strain ATCC BAA-381 / DSM 21671 / CCUG 45161 / LMG 19568 / NCTC 13146 / CH001A): hisA (A7I1W6)
- Campylobacter jejuni (strain RM1221): hisA (Q5HSJ0)
- Campylobacter jejuni subsp. doylei (strain ATCC BAA-1458 / RM4099 / 269.97): hisA (A7H5V3)
- Campylobacter jejuni subsp. jejuni serotype O:2 (strain ATCC 700819 / NCTC 11168): hisA (Q9PM74)
- Campylobacter jejuni subsp. jejuni serotype O:23/36 (strain 81-176): hisA (A1W1K3)
- Campylobacter jejuni subsp. jejuni serotype O:6 (strain 81116 / NCTC 11828): hisA (A8FNR3)
- Candida albicans (Yeast): HIS6 (Q9HFV5)
- Candida glabrata (strain ATCC 2001 / BCRC 20586 / JCM 3761 / NBRC 0622 / NRRL Y-65 / CBS 138) (Yeast) (Nakaseomyces glabratus): HIS6 (Q6FPN5)
- Carboxydothermus hydrogenoformans (strain ATCC BAA-161 / DSM 6008 / Z-2901): hisA (Q3AD49)
- Caulobacter sp. (strain K31): hisA (B0T799)
- Caulobacter vibrioides (strain ATCC 19089 / CIP 103742 / CB 15) (Caulobacter crescentus): hisA (Q9A230)
- Cellvibrio japonicus (strain Ueda107) (Pseudomonas fluorescens subsp. cellulosa): hisA (B3PGA3)
- Cenarchaeum symbiosum (strain A): hisA (A0RZ77)
- Cereibacter sphaeroides (strain ATCC 17023 / DSM 158 / JCM 6121 / CCUG 31486 / LMG 2827 / NBRC 12203 / NCIMB 8253 / ATH 2.4.1.) (Rhodobacter sphaeroides): hisA (P50936)
- Cereibacter sphaeroides (strain ATCC 17025 / ATH 2.4.3) (Rhodobacter sphaeroides): hisA (A4WUS7)
- Cereibacter sphaeroides (strain ATCC 17029 / ATH 2.4.9) (Rhodobacter sphaeroides): hisA (A3PI63)
- Cereibacter sphaeroides (strain KD131 / KCTC 12085) (Rhodobacter sphaeroides): hisA (B9KPC9)
- Chelativorans sp. (strain BNC1): hisA (Q11CK8)
- Chlorobaculum parvum (strain DSM 263 / NCIMB 8327) (Chlorobium vibrioforme subsp. thiosulfatophilum): hisA (B3QLK3)
- Chlorobaculum tepidum (strain ATCC 49652 / DSM 12025 / NBRC 103806 / TLS) (Chlorobium tepidum): hisA (Q8KF55)
- Chlorobium chlorochromatii (strain CaD3): hisA (Q3AT62)
- Chlorobium luteolum (strain DSM 273 / BCRC 81028 / 2530) (Pelodictyon luteolum): hisA (Q3B287)
- Chlorobium phaeobacteroides (strain BS1): hisA (B3EM61)
- Chlorobium phaeobacteroides (strain DSM 266 / SMG 266 / 2430): hisA (A1BDS2)
- Chlorobium phaeovibrioides (strain DSM 265 / 1930) (Prosthecochloris vibrioformis (strain DSM 265)): hisA (A4SG77)
- Chloroflexus aggregans (strain MD-66 / DSM 9485): hisA (B8G9S2)
- Chloroflexus aurantiacus (strain ATCC 29364 / DSM 637 / Y-400-fl): hisA (B9LI75)
- Chloroflexus aurantiacus (strain ATCC 29366 / DSM 635 / J-10-fl): hisA (A9WD26)
- Chloroherpeton thalassium (strain ATCC 35110 / GB-78): hisA (B3QRR1)
- Christiangramia forsetii (strain DSM 17595 / CGMCC 1.15422 / KT0803) (Gramella forsetii): hisA (A0M284)
- Chromobacterium violaceum (strain ATCC 12472 / DSM 30191 / JCM 1249 / CCUG 213 / NBRC 12614 / NCIMB 9131 / NCTC 9757 / MK): hisA (Q7P0F0)
- Chromohalobacter israelensis (strain ATCC BAA-138 / DSM 3043 / CIP 106854 / NCIMB 13768 / 1H11) (Chromohalobacter salexigens): hisA (Q1R079)
- Citrifermentans bemidjiense (strain ATCC BAA-1014 / DSM 16622 / JCM 12645 / Bem) (Geobacter bemidjiensis): hisA (B5EDR5)
- Citrobacter koseri (strain ATCC BAA-895 / CDC 4225-83 / SGSC4696): hisA (A8AEK0)
- Clostridioides difficile (strain 630) (Peptoclostridium difficile): hisA (Q18C71)
- Clostridium acetobutylicum (strain ATCC 824 / DSM 792 / JCM 1419 / IAM 19013 / LMG 5710 / NBRC 13948 / NRRL B-527 / VKM B-1787 / 2291 / W): hisA (Q97KH9)
- Clostridium beijerinckii (strain ATCC 51743 / NCIMB 8052) (Clostridium acetobutylicum): hisA (A6LT21)
- Clostridium botulinum (strain 657 / Type Ba4): hisA (C3KVX4)
- Clostridium botulinum (strain ATCC 19397 / Type A): hisA (A7FU80)
- Clostridium botulinum (strain Alaska E43 / Type E3): hisA (B2UX21)
- Clostridium botulinum (strain Hall / ATCC 3502 / NCTC 13319 / Type A): hisA (A5I244)
- Clostridium botulinum (strain Kyoto / Type A2): hisA (C1FN40)
- Clostridium botulinum (strain Langeland / NCTC 10281 / Type F): hisA (A7GDQ5)
- Clostridium botulinum (strain Okra / Type B1): hisA (B1ILA8)
- Clostridium kluyveri (strain ATCC 8527 / DSM 555 / NBRC 12016 / NCIMB 10680 / K1): hisA (A5N7R0)
- Clostridium kluyveri (strain NBRC 12016): hisA (B9E171)
- Clostridium novyi (strain NT): hisA (A0PXP7)
- Colwellia psychrerythraea (strain 34H / ATCC BAA-681) (Vibrio psychroerythus): hisA (Q47XB4)
- Corynebacterium diphtheriae (strain ATCC 700971 / NCTC 13129 / Biotype gravis): hisA (P60580)
- Corynebacterium efficiens (strain DSM 44549 / YS-314 / AJ 12310 / JCM 11189 / NBRC 100395): hisA (Q8FNZ7)
- Corynebacterium glutamicum (strain ATCC 13032 / DSM 20300 / JCM 1318 / BCRC 11384 / CCUG 27702 / LMG 3730 / NBRC 12168 / NCIMB 10025 / NRRL B-2784 / 534): hisA (O68602)
- Corynebacterium jeikeium (strain K411): hisA (Q4JW54)
- Crocosphaera subtropica (strain ATCC 51142 / BH68) (Cyanothece sp. (strain ATCC 51142)): hisA (B1WRP7)
- Cronobacter sakazakii (strain ATCC BAA-894) (Enterobacter sakazakii): hisA (A7MHE2)
- Cupriavidus metallidurans (strain ATCC 43123 / DSM 2839 / NBRC 102507 / CH34) (Ralstonia metallidurans): hisA (Q1LIB1)
- Cupriavidus necator (strain ATCC 17699 / DSM 428 / KCTC 22496 / NCIMB 10442 / H16 / Stanier 337) (Ralstonia eutropha): hisA (Q0K692)
- Cupriavidus pinatubonensis (strain JMP 134 / LMG 1197) (Cupriavidus necator (strain JMP 134)): hisA (Q46WL7)
- Cupriavidus taiwanensis (strain DSM 17343 / BCRC 17206 / CCUG 44338 / CIP 107171 / LMG 19424 / R1) (Ralstonia taiwanensis (strain LMG 19424)): hisA (B3R795)
- Cutibacterium acnes (strain DSM 16379 / KPA171202) (Propionibacterium acnes): hisA (Q6A8L1)
- Cyanothece sp. (strain PCC 7425 / ATCC 29141): hisA (B8HY50)
- Cytophaga hutchinsonii (strain ATCC 33406 / DSM 1761 / CIP 103989 / NBRC 15051 / NCIMB 9469 / D465): hisA (Q11VM2)
- Debaryomyces hansenii (strain ATCC 36239 / CBS 767 / BCRC 21394 / JCM 1990 / NBRC 0083 / IGC 2968) (Yeast) (Torulaspora hansenii): HIS6 (Q6BUV9)
- Dechloromonas aromatica (strain RCB): hisA (Q47AM2)
- Dehalococcoides mccartyi (strain ATCC BAA-2266 / KCTC 15142 / 195) (Dehalococcoides ethenogenes (strain 195)): hisA (Q3Z6V7)
- Dehalococcoides mccartyi (strain CBDB1): hisA (Q3ZYM9)
- Deinococcus geothermalis (strain DSM 11300 / CIP 105573 / AG-3a): hisA (Q1IWD2)
- Deinococcus radiodurans (strain ATCC 13939 / DSM 20539 / JCM 16871 / CCUG 27074 / LMG 4051 / NBRC 15346 / NCIMB 9279 / VKM B-1422 / R1): hisA (Q9RRJ5)
- Delftia acidovorans (strain DSM 14801 / SPH-1): hisA (A9BX71)
- Desulfatibacillum aliphaticivorans: hisA (B8FBL5)
- Desulfitobacterium hafniense (strain DSM 10664 / DCB-2): hisA (B8FP23)
- Desulfitobacterium hafniense (strain Y51): hisA (Q24QJ4)
- Desulforamulus reducens (strain ATCC BAA-1160 / DSM 100696 / MI-1) (Desulfotomaculum reducens): hisA (A4J708)
- Desulforudis audaxviator (strain MP104C): hisA (B1I557)
- Desulfosudis oleivorans (strain DSM 6200 / JCM 39069 / Hxd3) (Desulfococcus oleovorans): hisA (A8ZUC6)
- Desulfovibrio desulfuricans (strain ATCC 27774 / DSM 6949 / MB): hisA (B8J249)
- Dictyoglomus thermophilum (strain ATCC 35947 / DSM 3960 / H-6-12): hisA (B5YE89)
- Dictyoglomus turgidum (strain DSM 6724 / Z-1310): hisA (B8E2C7)
- Dinoroseobacter shibae (strain DSM 16493 / NCIMB 14021 / DFL 12): hisA (A8LHX7)
- Ectopseudomonas mendocina (strain ymp) (Pseudomonas mendocina): hisA (A4Y084)
- Edwardsiella ictaluri (strain 93-146): hisA (C5BG15)
- Elusimicrobium minutum (strain Pei191): hisA (B2KCM6)
- Endomicrobium trichonymphae: hisA (B1H0E7)
- Enterobacter sp. (strain 638): hisA (A4WC73)
- Eremothecium gossypii (strain ATCC 10895 / CBS 109.51 / FGSC 9923 / NRRL Y-1056) (Yeast) (Ashbya gossypii): HIS6 (Q75AP1)
- Erwinia tasmaniensis (strain DSM 17950 / CFBP 7177 / CIP 109463 / NCPPB 4357 / Et1/99): hisA (B2VFL2)
- Erythrobacter litoralis (strain HTCC2594): hisA (Q2N8I7)
- Escherichia coli (strain 55989 / EAEC): hisA (B7L9Q1)
- Escherichia coli (strain ATCC 8739 / DSM 1576 / NBRC 3972 / NCIMB 8545 / WDCM 00012 / Crooks): hisA (B1IZ50)
- Escherichia coli (strain K12 / DH10B): hisA (B1X6W1)
- Escherichia coli (strain K12 / MC4100 / BW2952): hisA (C4ZSB3)
- Escherichia coli (strain K12): hisA (P10371)
- Escherichia coli (strain SE11): hisA (B6I851)
- Escherichia coli (strain SMS-3-5 / SECEC): hisA (B1LP17)
- Escherichia coli (strain UTI89 / UPEC): hisA (Q1RA49)
- Escherichia coli O127:H6 (strain E2348/69 / EPEC): hisA (B7UT61)
- Escherichia coli O139:H28 (strain E24377A / ETEC): hisA (A7ZNJ6)
- Escherichia coli O157:H7: hisA (Q9S5G4)
- Escherichia coli O157:H7 (strain EC4115 / EHEC): hisA (B5YU80)
- Escherichia coli O17:K52:H18 (strain UMN026 / ExPEC): hisA (B7NC64)
- Escherichia coli O1:K1 / APEC: hisA (A1ACN6)
- Escherichia coli O45:K1 (strain S88 / ExPEC): hisA (B7MDH8)
- Escherichia coli O6:H1 (strain CFT073 / ATCC 700928 / UPEC): hisA (Q8FG49)
- Escherichia coli O6:K15:H31 (strain 536 / UPEC): hisA (Q0TG63)
- Escherichia coli O7:K1 (strain IAI39 / ExPEC): hisA (B7NQG6)
- Escherichia coli O8 (strain IAI1): hisA (B7M403)
- Escherichia coli O81 (strain ED1a): hisA (B7MWU2)
- Escherichia coli O9:H4 (strain HS): hisA (A8A1P8)
- Escherichia fergusonii (strain ATCC 35469 / DSM 13698 / CCUG 18766 / IAM 14443 / JCM 21226 / LMG 7866 / NBRC 102419 / NCTC 12128 / CDC 0568-73): hisA (B7LUF5)
- Flavobacterium johnsoniae (strain ATCC 17061 / DSM 2064 / JCM 8514 / BCRC 14874 / CCUG 350202 / NBRC 14942 / NCIMB 11054 / UW101) (Cytophaga johnsonae): hisA (A5FFX7)
- Flavobacterium psychrophilum (strain ATCC 49511 / DSM 21280 / CIP 103535 / JIP02/86): hisA (A6GY76)
- Francisella philomiragia subsp. philomiragia (strain ATCC 25017 / CCUG 19701 / FSC 153 / O#319-036): hisA (B0TY42)
- Frankia alni (strain DSM 45986 / CECT 9034 / ACN14a): hisA (Q0RFX1)
- Frankia casuarinae (strain DSM 45818 / CECT 9043 / HFP020203 / CcI3): hisA (Q2J8L2)
- Gemmatimonas aurantiaca (strain DSM 14586 / JCM 11422 / NBRC 100505 / T-27): hisA (C1A4L9)
- Geobacillus kaustophilus (strain HTA426): hisA (Q5KVC9)
- Geobacillus thermodenitrificans (strain NG80-2): hisA (A4ISR3)
- Geobacter metallireducens (strain ATCC 53774 / DSM 7210 / GS-15): hisA (Q39YP3)
- Geobacter sp. (strain M21): hisA (C6E7F5)
- Geobacter sulfurreducens (strain ATCC 51573 / DSM 12127 / PCA): hisA (P60581)
- Geotalea daltonii (strain DSM 22248 / JCM 15807 / FRC-32) (Geobacter daltonii): hisA (B9M0L9)
- Geotalea uraniireducens (strain Rf4) (Geobacter uraniireducens): hisA (A5G8T0)
- Gillisella ampelina (strain ATCC BAA-846 / DSM 112012 / S4) (Agrobacterium vitis): hisA (B9JXW8)
- Gloeobacter violaceus (strain ATCC 29082 / PCC 7421): hisA (Q7NMQ9)
- Gloeothece citriformis (strain PCC 7424) (Cyanothece sp. (strain PCC 7424)): hisA (B7KEI6)
- Granulibacter bethesdensis (strain ATCC BAA-1260 / CGDNIH1): hisA (Q0BPX3)
- Haemophilus influenzae (strain 86-028NP): hisA (Q4QN70)
- Haemophilus influenzae (strain ATCC 51907 / DSM 11121 / KW20 / Rd): hisA (P44435)
- Haemophilus influenzae (strain PittEE): hisA (A5UA16)
- Haemophilus influenzae (strain PittGG): hisA (A5UGY5)
- Hahella chejuensis (strain KCTC 2396): hisA (Q2SMB3)
- Halalkalibacterium halodurans (strain ATCC BAA-125 / DSM 18197 / FERM 7344 / JCM 9153 / C-125) (Bacillus halodurans): hisA (Q9K6Z5)
- Haloarcula marismortui (strain ATCC 43049 / DSM 3752 / JCM 8966 / VKM B-1809) (Halobacterium marismortui): hisA (Q5UZH1)
- Halobacterium salinarum (strain ATCC 700922 / JCM 11081 / NRC-1) (Halobacterium halobium): hisA (Q9HN14)
- Haloquadratum walsbyi (strain DSM 16790 / HBSQ001): hisA (Q18DL2)
- Halorhodospira halophila (strain DSM 244 / SL1) (Ectothiorhodospira halophila (strain DSM 244 / SL1)): hisA (A1WW06)
- Halothermothrix orenii (strain H 168 / OCM 544 / DSM 9562): hisA (B8D115)
- Helicobacter hepaticus (strain ATCC 51449 / 3B1): hisA (Q7VHY5)
- Heliobacterium modesticaldum (strain ATCC 51547 / Ice1): hisA (B0TDM8)
- Herminiimonas arsenicoxydans: hisA (A4G9I7)
- Herpetosiphon aurantiacus (strain ATCC 23779 / DSM 785 / 114-95): hisA (A9B5I3)
- Hydrogenovibrio crunogenus (strain DSM 25203 / XCL-2) (Thiomicrospira crunogena): hisA (Q31E65)
- Hyphomonas neptunium (strain ATCC 15444): hisA (Q0C639)
- Idiomarina loihiensis (strain ATCC BAA-735 / DSM 15497 / L2-TR): hisA (Q5QWQ6)
- Jannaschia sp. (strain CCS1): hisA (Q28NK3)
- Janthinobacterium sp. (strain Marseille) (Minibacterium massiliensis): hisA (A6T377)
- Klebsiella pneumoniae subsp. pneumoniae (strain ATCC 700721 / MGH 78578): hisA (A6TBC7)
- Klebsiella variicola (strain 342) (Klebsiella pneumoniae): hisA (B5XPE3)
- Kluyveromyces lactis (strain ATCC 8585 / CBS 2359 / DSM 70799 / NBRC 1267 / NRRL Y-1140 / WM37) (Yeast) (Candida sphaerica): HIS6 (Q6CQL7)
- Lachnoclostridium phytofermentans (strain ATCC 700394 / DSM 18823 / ISDg) (Clostridium phytofermentans): hisA (A9KNX3)
- Lacticaseibacillus casei (strain BL23) (Lactobacillus casei): hisA (B3WED2)
- Lacticaseibacillus paracasei (strain ATCC 334 / BCRC 17002 / CCUG 31169 / CIP 107868 / KCTC 3260 / NRRL B-441) (Lactobacillus paracasei): hisA (Q039B4)
- Lactiplantibacillus plantarum (strain ATCC BAA-793 / NCIMB 8826 / WCFS1) (Lactobacillus plantarum): hisA (Q88UE2)
- Lactococcus lactis subsp. cremoris (strain MG1363): hisA (A2RKR8)
- Lactococcus lactis subsp. cremoris (strain SK11): hisA (Q02YX0)
- Lactococcus lactis subsp. lactis (strain IL1403) (Streptococcus lactis): hisA (Q02131)
- Legionella pneumophila (strain Corby): hisA (A5IB92)
- Legionella pneumophila (strain Lens): hisA (Q5WX95)
- Legionella pneumophila (strain Paris): hisA (Q5X5X3)
- Legionella pneumophila subsp. pneumophila (strain Philadelphia 1 / ATCC 33152 / DSM 7513): hisA (Q5ZW91)
- Leifsonia xyli subsp. xyli (strain CTCB07): hisA (Q6AE15)
- Leptospira biflexa serovar Patoc (strain Patoc 1 / ATCC 23582 / Paris): hisA (B0SLU9)
- Leptospira biflexa serovar Patoc (strain Patoc 1 / Ames): hisA (B0SDS6)
- Leptospira borgpetersenii serovar Hardjo-bovis (strain JB197): hisA (Q04W72)
- Leptospira borgpetersenii serovar Hardjo-bovis (strain L550): hisA (Q056S8)
- Leptospira interrogans serogroup Icterohaemorrhagiae serovar Lai (strain 56601): hisA (Q8F9R5)
- Leptospira interrogans serogroup Icterohaemorrhagiae serovar copenhageni (strain Fiocruz L1-130): hisA (P62354)
- Leptothrix cholodnii (strain ATCC 51168 / LMG 8142 / SP-6) (Leptothrix discophora (strain SP-6)): hisA (B1XX77)
- Leuconostoc mesenteroides subsp. mesenteroides (strain ATCC 8293 / DSM 20343 / BCRC 11652 / CCM 1803 / JCM 6124 / NCDO 523 / NBRC 100496 / NCIMB 8023 / NCTC 12954 / NRRL B-1118 / 37Y): hisA (Q03VX9)
- Listeria innocua serovar 6a (strain ATCC BAA-680 / CLIP 11262): hisA (Q92E87)
- Listeria monocytogenes serotype 4a (strain HCC23): hisA (B8DA61)
- Listeria monocytogenes serotype 4b (strain CLIP80459): hisA (C1L0J3)
- Listeria monocytogenes serotype 4b (strain F2365): hisA (Q722Y6)
- Listeria monocytogenes serovar 1/2a (strain ATCC BAA-679 / EGD-e): hisA (Q8Y9G4)
- Listeria welshimeri serovar 6b (strain ATCC 35897 / DSM 20650 / CCUG 15529 / CIP 8149 / NCTC 11857 / SLCC 5334 / V8): hisA (A0AG16)
- Magnetococcus marinus (strain ATCC BAA-1437 / JCM 17883 / MC-1): hisA (A0LCF2)
- Mannheimia succiniciproducens (strain KCTC 0769BP / MBEL55E): hisA (Q65RC0)
- Maricaulis maris (strain MCS10) (Caulobacter maris): hisA (Q0AP83)
- Maridesulfovibrio salexigens (strain ATCC 14822 / DSM 2638 / NCIMB 8403 / VKM B-1763) (Desulfovibrio salexigens): hisA (C6BSE3)
- Marinobacter nauticus (strain ATCC 700491 / DSM 11845 / VT8) (Marinobacter aquaeolei): hisA (A1U5H6)
- Medicago truncatula (Barrel medic) (Medicago tribuloides): HISN3 (G7IFI7)
